Model depicting drought tolerance of two sesame genotypes
Transcriptomic and metabolomic profiling of drought-tolerant and susceptible sesame genotypes in response to drought stress. Jun You, et al. BMC Plant Biol. 2019;19:267. PMC6585049, F9

A model depicting drought tolerance of two sesame genotypes. Blue color boxes indicate elevation in expression of metabolic pathway genes or content of metabolites in DT compared to DS. ABA, abscisic acid; BCAA, branched-chain amino acids; GRX, Glutaredoxins; GST, Glutathione S-transferase; POX, Peroxidase

Automatic matches of the figure's words to Homo sapiens gene names (unchecked): GSTO1, GSTA1, GSTT2B, GSTO2, GSTA5, GSTA2, GSTM2, GSTA3, GSTA4, GSTM1, GSTT2, GSTM3, GSTM4, GSTP1, GSTZ1, GSTK1, ARID4B, GLRX, GSTM5
